Thiamine diphosphate biosynthesis in Prochlorococcus marinus (strain NATL1A)

Class: Cofactor biosynthesis

Member: Phosphomethylpyrimidine synthase, gene thiC (NATL1_20631), UniProt A2C559, EC 4.1.99.17
  5-amino-1-(5-phospho-beta-D-ribosyl)imidazole + S-adenosyl-L-methionine = 4-amino-2-methyl-5-(phosphooxymethyl)pyrimidine + CO + 5'-deoxyadenosine + formate + L-methionine + 3 H(+) [RHEA:24840]
  Cofactors: [4Fe-4S] cluster
  Evidence for the pathway: by sequence model
Member: Thiazole synthase, gene thiG (NATL1_21331), UniProt A2C5C9, EC 2.8.1.10
  [ThiS sulfur-carrier protein]-C-terminal-Gly-aminoethanethioate + 2-iminoacetate + 1-deoxy-D-xylulose 5-phosphate = [ThiS sulfur-carrier protein]-C-terminal Gly-Gly + 2-[(2R,5Z)-2-carboxy-4-methylthiazol-5(2H)-ylidene]ethyl phosphate + 2 H2O + H(+) [RHEA:26297]
  Location: Cytoplasm
  Function: Catalyzes the rearrangement of 1-deoxy-D-xylulose 5-phosphate (DXP) to produce the thiazole phosphate moiety of thiamine. Sulfur is provided by the thiocarboxylate moiety of the carrier protein ThiS. In vitro, sulfur can be provided by H(2)S.
  Evidence for the pathway: by sequence model
